sf3b1 (ZFIN:ZDB-GENE-040827-3)
Organism: Danio rerio
Type: Gene Ontology causal activity model

Annotated activities:
- sf3b1 acts causally upstream of or within definitive hemopoiesis [mutant phenotype: PMID 27260753]
- sf3b1 acts causally upstream of or within neural crest cell development [mutant phenotype: PMID 22562198]
- sf3b1 acts causally upstream of or within hematopoietic stem cell differentiation [mutant phenotype: PMID 27260753]
- sf3b1 acts causally upstream of or within myeloid cell development [mutant phenotype: PMID 27260753]
- sf3b1 acts causally upstream of or within melanocyte differentiation [genetic interaction: PMID 22562198]
- sf3b1 acts causally upstream of or within regulation of apoptotic process [genetic interaction: PMID 22562198]